Ligand: Pvr
Organism: Mus musculus

Receptors in cell-cell communication lists:
Cd226 (CD226 antigen): listed by Baccin 2020, CellChatDB v2, ConnectomeDB2025, NicheNet v1; PVR signalling; cell-cell contact; KEGG: mmu04514; membrane ligand; curators' verdict: correct; PMID 15034010, 15607800, 24658051
Nectin3 (Nectin-3): listed by Baccin 2020, ConnectomeDB2025, NicheNet v1; inferred from the human pair; predicted; membrane ligand; curators' verdict: correct; PMID 12011057, 17823505
Tigit (T-cell immunoreceptor with Ig and ITIM domains): listed by CellChatDB v2, ConnectomeDB2025, NicheNet v1; PVR signalling; cell-cell contact; KEGG: mmu04514; PMID 19815499, 24658051
Cd96 (T-cell surface protein tactile): listed by Baccin 2020, ConnectomeDB2025; membrane ligand; curators' verdict: correct; PMID 15034010, 17971293, 24658051
Cdh1 (Cadherin-1): listed by NicheNet v1; predicted
Nectin1 (Nectin-1): listed by NicheNet v1; predicted
Tnfrsf12a (Tumor necrosis factor receptor superfamily member 12A): listed by NicheNet v1; predicted
Vtn (Vitronectin): listed by NicheNet v1; most lists have ligand and receptor the other way round; predicted